Type: chemical
Organism: Homo sapiens

Targets:
- [this chemical] down-regulates MAPK14 by chemical inhibition. Other

Regulator: PH 797804
Identifier: CHEBI:82715